SIAH1: pathway-derived functional interactions
Reactome functional interaction network. Organism: Homo sapiens.

SIAH1 acts on [catalysis, same complex, shared input] UBE2A.
SIAH1 acts on and is acted on by [catalysis, same complex, shared input] RPS27A, UBA52, UBB, UBC.
SIAH1 acts on and is acted on by [catalysis, shared input] BTRC, CCNF, CUL1, DTX3L, FBXL12, FBXL13, FBXL14, FBXL15, FBXL16, FBXL18, FBXL19, FBXL20, FBXL21P, FBXL22, FBXL3, FBXL4, FBXL5, FBXL7, FBXL8, FBXO10, FBXO11, FBXO15, FBXO17, FBXO2, FBXO21, FBXO22, FBXO27, FBXO30, FBXO31, FBXO32, FBXO4, FBXO40, FBXO41, FBXO44, FBXO6, FBXO7, FBXO9, FBXW10, FBXW11, FBXW12, FBXW2, FBXW4, FBXW5, FBXW7, FBXW8, FBXW9, HECTD2, HERC5, HERC6, HUWE1, LMO7, LONRF1, MIB2, MYLIP, NEDD4L, RBBP6, RBCK1, RBX1, RLIM, RNF114, RNF115, RNF144B, RNF19A, RNF19B, RNF213, RNF217, SIAH2, SKP1, SKP2, SMURF2, SPSB1, TRIM21, TRIM36, TRIM69, TRIP12, UBR2, UNKL, WSB1, ZNRF1, ZNRF2.
SIAH1 acts on and is inhibited (-) by [catalysis, inhibition, same complex, shared input] SNCAIP.
SIAH1 is acted on by [expression control] SP1, TP53.
SIAH1 is functionally linked, without direction, to [same complex, shared input] DCC, NTN1, SNCA.
SIAH1 is functionally linked, without direction, to [same complex] UBE2L6.